# Okanin
KEGG compound C08724

## Properties
  Formula: C15H12O6
  Exact mass: 288.0634
  Mol weight: 288.25

## Classification
  Lipids > PK  Polyketides > PK12 Flavonoids > PK1212 Chalcones and dihydrochalcones
  Phytochemical compounds > Flavonoids > Flavonoids > Chalcones

## Cross-references
  CAS: 484-76-4
  PubChem: 10917
  ChEBI: 7734
  LIPIDMAPS: LMPK12120181
  KNApSAcK: C00006969
  NIKKAJI: J12.560A
